EC 3.1.1.34: lipoprotein lipase (BRENDA) (part 4 of 7)
Reaction: triacylglycerol + H2O = diacylglycerol + a carboxylate

KM:
- Km-values of the chimeric molecule between human lipoprotein lipase and rat hepatic lipase; Homo sapiens [Davis 1992]
- Michaelis-Menten kinetics; Homo sapiens [Hayne 2017]
- initial rates and kinetics for complete hydrolysis of plasma lipids in postheparin plasma; Homo sapiens [Reimund 2017]
- 0.0002 mM for triolein; Bos taurus [McIlhargey 2003]
- 0.026 mM for Very-low-density lipoproteins (enzyme from post-heparin plasma); Rattus norvegicus [Fielding 1974]
- 0.053 mM for Very-low-density lipoproteins (soluble enzyme); Rattus norvegicus [Fielding 1974]
- 0.075-0.083 mM for chylomicrons (soluble enzyme); Rattus norvegicus [Fielding 1974]
- 0.97 mM for very-low-density lipoprotein; Gallus gallus [Sato 1997]
- 0.98 mM for triolein; Gallus gallus [Sato 1997]
- 0.99 mM for very-low-density lipoprotein; Gallus gallus [Sato 1998]
- 1.12 mM for chylomicron; Gallus gallus [Sato 1998]
- 1.5 mM for triolein; Bos taurus [Hayashi 1986]
- 1.57 mM for triolein; Rattus norvegicus [Sato 1997]
- 1.62 mM for very-low-density lipoprotein; Rattus norvegicus [Sato 1997]
- 1.68 mM for very-low-density lipoprotein; Rattus norvegicus [Sato 1998]
- 1.77 mM for chylomicron; Rattus norvegicus [Sato 1998]
- 2.5 mM for triolein; Homo sapiens [Hayashi 1986]
- 4.74 mM for triacylglycerol (from chylomicrons, pH 8.0, 37°C, mutant LPLS447X); Homo sapiens [Hayne 2017]
- 6.09 mM for triacylglycerol (from chylomicrons, pH 8.0, 37°C, wild-type enzyme); Homo sapiens [Hayne 2017]

Specific activity:
- 0.024 µmol/min/mg; Oncorhynchus mykiss [Skinner 1982]
- 1.7 µmol/min/mg (substrate tributyrin); Homo sapiens [Keiper 2001]
- 10.77 µmol/min/mg; Rattus norvegicus [Chung 1977]
- 2.031 µmol/min/mg; Rattus norvegicus [Clegg 1979]
- 2.14 µmol/min/mg; Rhizopus japonicus [Aisaka 1980]
- 333.3 µmol/min/mg; Homo sapiens [Becht 1980]
- 39.2 µmol/min/mg (substrate triolein); Homo sapiens [Keiper 2001]
- 431.6 µmol/min/mg; Homo sapiens [Hayashi 1986]
- 47.75 µmol/min/mg; Homo sapiens [Augustin 1978]
- 56.95 µmol/min/mg; Sus scrofa [Bensadoun 1974]
- 580 µmol/min/mg; Cavia porcellus [Wallinder 1982]

Function:
- enzyme ligand interaction analysis by isothermal titration calorimetry (ITC) using human plasma as substrate. ITC can be used for quantitative measurements of LPL activity and interactions under in vivo-like conditions, for comparisons of the properties of plasma samples from patients and control subjects as substrates for LPL, as well as for testing of drug candidates, method evaluation, overview; Homo sapiens [Reimund 2017]
- the enzyme interacts with glycosylphosphatidylinositol-anchored high-density lipoprotein-binding protein 1 (GPIHBP1) and lipoprotein receptor-related protein (LRP), enzyme ligand interaction analysis by surface plasmon resonance. Enzyme structure modeling; Homo sapiens [Hayne 2017]
- evolution (phylogenetic tree based on lipoprotein lipase amino acid sequences); Planiliza haematocheilus [Wang 2018]
- malfunction (acute hypoxia strongly inhibits lipoprotein lipase activity in differentiated human preadipocytes and increases non-esterified fatty acid release, adversely affecting postprandial lipemia. In differentiated preadipocytes, acute hypoxia induces a 6fold reduction in lipoprotein lipase activity. Acute intermittent hypoxia increases circulating plasma non-esterified fatty acid in young healthy men, but does not seem to affect postprandial triglyceride levels, nor subcutaneous abdominal adipose tissue lipoprotein lipase activity and adipocyte lipolysis. The reduction in adipose tissue LPL activity appears to be explained by the upregulation of an important posttranslational repressor of LPL, angiopoietin-like protein 4 (ANGPTL4)); Homo sapiens [Mahat 2016]
- malfunction (lipoprotein lipase (LPL) is increased during the onset of remyelination, which is associated with an anti-inflammatory reparative microglial phenotype, and may facilitate the uptake of myelin-derived lipids in the CNS); Homo sapiens [Bruce 2018]
- malfunction (lipoprotein lipase (LPL)-deficient cells show dramatically reduced expression of anti-inflammatory markers, YM1, and arginase 1 and increased expression of pro-inflammatory markers, such as iNOS compared to wild-type cells. LPL is increased during the onset of remyelination, which is associated with an anti-inflammatory reparative microglial phenotype, and may facilitate the uptake of myelin-derived lipids in the CNS); Mus musculus [Bruce 2018]
- malfunction (lipoprotein lipase knock-out mice die 18 h after birth, probably because of hypoglycemia); Mus musculus [Wassef 2011]
- malfunction (selective loss of adipocyte enzyme in mice leads to mild hypertriglyceridemia. Enzyme-deficient mice display a profound increase in de novo lipogenesis-fatty acids, especially palmitoleate and myristoleate in brown adipose tissue and white adipose tissue depots while essential dietary fatty acids are markedly decreased. High fat diet-fed enzyme-deficient mice exhibit less adiposity and improved plasma adipokines but not increased glucose tolerance); Mus musculus [Bartelt 2013]
- metabolism (lipoprotein lipase (LPL) is a key enzyme in lipid deposition and metabolism. Nutritional regulation of LPL in redlip mullet); Planiliza haematocheilus [Wang 2018]
- metabolism (lipoprotein lipase is a major enzyme in lipid metabolism responsible for the hydrolysis of the core triglycerides in chylomicrons and very low density lipoprotein and subsequent release of free fatty acids); Mus musculus [Wassef 2011]
- metabolism (the phosphoinositide-3-kinase pathway is involved in the regulation of LPL gene transcription through Sp1/Sp3, signalling pathways that impact on the IFN-mediated regulation of Sp1/Sp3 binding and LPL gene transcription in macrophages, overview. The synergism between IFN- and TNF- on LPL gene transcription is not mediated at the level of Sp1/Sp3 DNA binding); Mus musculus, Homo sapiens [Harris 2008]
- physiological function (LPL is responsible for bridging the uptake of LDL and VLDL particles by the liver through an interaction mediated by the C-terminus of LPL. Angiopoietin-like protein 4 (ANGPTL4) and apolipoproteins regulate LPL, ANGPTL4 inhibits LPL by a noncompetitive mechanism); Homo sapiens [Hayne 2017]
- physiological function (adipose tissue regulates postprandial lipid metabolism by storing dietary fat through lipoprotein lipase-mediated hydrolysis of exogenous triglycerides, and by inhibiting delivery of endogenous non-esterified fatty acid to nonadipose tissues. In humans, the rise in postprandial triglyceride levels does not differ between normoxia and intermittent hypoxia. Nonesterified fatty acid levels are higher during intermittent hypoxia session. Intermittent hypoxia does not affect subcutaneous abdominal adipose tissue lipoprotein lipase activity. No differences are observed in lipolytic responses of isolated subcutaneous abdominal adipocytes between normoxia and intermittent hypoxia sessions); Homo sapiens [Mahat 2016]
- physiological function (arachidonic acid signaling requires DAGL in many systems. L- and N-current but not M-current inhibition by M1 muscarinic receptors requires DAG lipase activity, overview. The signaling pathway mediating L- and N-current inhibition diverges from the pathway initiating M-current inhibition); Rattus norvegicus [Liu 2008]
- physiological function (lipasin/Angptl8 monoclonal antibody lowers mouse serum triglycerides involving increased postprandial activity of the cardiac lipoprotein lipase. Lipasin/Angptl8 is a feeding-induced hepatokine that regulates triglyceride (TAG) metabolism. Lipasin-deficient mice exhibit elevated postprandial activity of LPL in the heart and skeletal muscle, but not in white adipose tissue, suggesting that lipasin suppresses the activity of LPL specifically in cardiac and skeletal muscles. During fasting, LPL activity is upregulated in the heart and skeletal muscle, which, in turn, take up fatty acids for energy production. In the fed state, LPL activity is upregulated in white adipose tissue, which, in turn, takes up fatty acids for storage); Mus musculus [Fu 2015]
- physiological function (lipoprotein lipase (LPL) is a key enzyme in facilitating fatty acid uptake from lipoproteins. Very low-density lipoprotein-triglyceride (VLDL-TG) is a quantitative important substrate for lipid oxidation contributing with 10-20% to total energy expenditure, but only 3-6% during exercise despite an increase in total lipid oxidation. VLDL-TG storage is measured in adipose tissue biopsies. Exercise does not affect muscle LPL activity. No association is observed between muscle LPL activity and VLDL-TG oxidation, neither in the basal state nor during exercise. Exercise does not affect upper body or lower body adipose tissue LPL activity. The basal adipose tissue fractional VLDL-TG storage is not associated with upper body or lower body subcutaneous adipose tissue LPL activity. Muscle LPL activity does not predict VLDL-TG oxidation during rest or exercise. In addition, adipose tissue LPL activity is not associated with VLDL-TG storage); Homo sapiens [Soendergaard 2017]
- physiological function (lipoprotein lipase (LPL) is a key enzyme in lipid deposition and metabolism. Nutritional regulation of LPL in redlip mullet); Planiliza haematocheilus [Wang 2018]
- physiological function (lipoprotein lipase (LPL) reduces the infectivity of hepatitis C virus through its catalytic activity on hepatitis C virus-associated lipoproteins. LPL treatment reduces association of hepatitis C virus with ApoE); Bos taurus [Shimizu 2010]
- physiological function (lipoprotein lipase LPL expressed in placenta facilitates uptake of retinoids by this organ and their transfer to the embryo, mainly through its catalytic activity. In addition, LPL can mediate the acquisition of nascent chylomicrons by the placenta, although less efficiently. Placental LPL acts in concert with low density lipoprotein receptor and LRP1); Mus musculus [Wassef 2011]
- physiological function (lipoprotein lipase is a feature of alternatively-activated microglia and may facilitate lipid uptake in the CNS during demyelination. Lipoprotein lipase is involved in microglial lipid uptake. Lipoprotein lipase (LPL) is the rate-limiting enzyme in the hydrolysis of triglyceride-rich lipoproteins and is increased in Schwann cells and macrophages following nerve crush injury in the peripheral nervous system (PNS), suggesting that LPL may help scavenge myelin-derived lipids. Role of LPL in microglia, overview); Homo sapiens [Bruce 2018]
- physiological function (lipoprotein lipase is a feature of alternatively-activated microglia, reparative microglia cells, and may facilitate lipid uptake in the CNS during demyelination. Lipoprotein lipase is involved in microglial lipid uptake. LPL may support repair through the clearance of myelin-derived lipids. Lipoprotein lipase (LPL) is the rate-limiting enzyme in the hydrolysis of triglyceride-rich lipoproteins and is increased in Schwann cells and macrophages following nerve crush injury in the peripheral nervous system (PNS), suggesting that LPL may help scavenge myelin-derived lipids. Role of LPL in microglia, overview); Mus musculus [Bruce 2018]
- physiological function (lipoprotein lipase is a principal enzyme responsible for the clearance of chylomicrons and very low density lipoproteins from the bloodstream. The activity of LPL is tightly modulated by multiple mechanisms in a tissue-specific manner in response to nutritional changes); Mus musculus, Bos taurus [Yau 2009]
- physiological function (lipoprotein lipase is an amyloid beta-binding protein that promotes glycosaminoglycan-dependent cellular uptake of amyloid beta in astrocytes); Bos taurus [Nishitsuji 2011]
- physiological function (lipoprotein lipase plays a potential role in the pathophysiological response of the brain to cerebral ischemia-reperfusion); Rattus norvegicus [Wang 2010]
- physiological function (lipoprotein lipase serves a dual function as a triglyceride lipase of circulating chylomicrons and very-low-density lipoproteins and facilitates receptor-mediated lipoprotein uptake into heart, muscle and adipose tissue); Homo sapiens [Holmes 2011]
- physiological function (overexpression of human lipoprotein lipase in mouse mammary glands leads to reduction of milk triglyceride and delayed growth of suckling pups); Homo sapiens [Wang 2011]
- physiological function (placental lipoprotein lipase activity is positively associated with newborn adiposity. Placental lipoprotein lipase (pLPL) hydrolyzes triglycerides (TG), both dietary chylomicron TG (CM-TG) and very-low density lipoprotein TG (VLDL-TG), to free fatty acids (FFA). This may promote fetal fat accretion by increasing the available FFA pool for placental uptake. pLPL activity, but not maternal adipose tissue LPL activity, is associated with newborn adiposity and higher maternal TG. Placental LPL activity is positively correlated with birthweight and newborn percent body fat, but maternal adipose tissue LPL is not. Maternal TG and BMI are not correlated with pLPL. pLPL gene expression, while modestly correlated with enzymatic activity, is not correlated with newborn adiposity. Placental lipase regulation and the role of pLPL in pregnancies, overview); Homo sapiens [Heerwagen 2018]
- physiological function (the enzyme is rate limiting for plasma triglyceride clearance and tissue uptake of fatty acids); Mus musculus [Kersten 2014]
- physiological function (the enzyme is the key enzyme responsible for intravascular triglyceride lipolysis. The acute alcohol consumption can induce hypertriglyceridemia, partly by influencing of lipoprotein lipase (LPL) through alcohol. LPL is the key enzyme responsible for triglyceride hydrolysis in circulation. The acute effects of alcohol consumption, especially on postprandial lipemia, seem to be accentuated in hypertriglyceridemic subjects); Homo sapiens [Zemankova 2015]
- physiological function (the hydrolytic breakdown of plasma triglycerides by LPL at the capillary endothelium is a crucial event that contributes to control of the levels of triglycerides in plasma. LPL hydrolyzes triglycerides in plasma lipoproteins through a complex regulation mechanism); Homo sapiens [Reimund 2017]
- physiological function (the up-regulation of enzyme activity may be beneficial in obesity and diabetes); Homo sapiens [Wang 2013]

Expression:
- effects of dietary lipid levels on the expression of LPL in the redlip mullet; Planiliza haematocheilus [Wang 2018]
- there is no effect of leptin treatment (2 mg/kg body weight over 2 weeks) or pair feeding on postprandial adipose tissue lipoprotein lipase activity; Mus musculus [Donahoo 2011]
- down-regulated (interferon mediates inhibition of lipoprotein lipase gene transcription in macrophages, the mechanism involves a reduction in the binding of transcription factors Sp1 and Sp3 to regulatory sequences in the LPL gene with casein kinase 2- and phosphoinositide-3-kinase-mediated regulation of transcription factors Sp1 and Sp3, overview); Mus musculus, Homo sapiens [Harris 2008]
- down-regulated (lipasin suppresses the activity of LPL specifically in cardiac and skeletal muscles); Mus musculus [Fu 2015]
- down-regulated (lipoprotein lipase activity is significantly decreased in the ischemic side cortex at 2 h ischemia); Rattus norvegicus [Wang 2010]
- down-regulated (stress and catecholamines reduce adipose enzyme activity. Tissue necrosis factpor alpha represses enzyme activity by downregulating transcription); Mus musculus [Kersten 2014]
- up-regulated (during embryogenesis, the mRNA level is increased gradually); Danio rerio [Feng 2014]
- up-regulated (insulin, dexamethasone and cortisol increase mRNA and activity in adipose organs. Cold markedly stimulates enzyme activity in brown adipose tissue); Mus musculus [Kersten 2014]
- up-regulated (skeletal muscle lipoprotein lipase activity is increased in leptin-treated (2 mg/kg body weight over 2 weeks) compared with pair-fed and wild type mice); Mus musculus [Donahoo 2011]
- up-regulated (the mRNA expression and activity of brain lipoprotein lipase (LPL) is increased after acute cerebral ischemia-reperfusion in rats. Increase of LPL immunopositive cells in the cerebral cortex around the infarction area is observed at 4, 6, 12 h ischemia, 2 h ischemia 2 h reperfusion, and 4 h ischemia 2 h reperfusion); Rattus norvegicus [Wang 2010]

Localisation:
- cell surface; Rattus norvegicus [Kewalramani 2008]
- cell surface (bound); Mus musculus, Bos taurus [Yau 2009]
- cytoplasm; Homo sapiens [Nielsen 2010, Reimund 2017]
- endoplasmic reticulum; Rattus norvegicus [Roh 2001]
- membrane; Homo sapiens [Nielsen 2010]
- membrane (small pool is present in low density membrane vesicles); Rattus norvegicus [Roh 2001]
- microsome; Rattus norvegicus [Al-Jafari 1986]
- plasma membrane; Rattus norvegicus, Pseudomonas sp. [Al-Jafari 1986, Fielding 1974, Kheirolomoom 1993]

Source tissue:
- GPIHBP1 is the protein responsible for translocation of enzyme LPL to the capillary lumen; Homo sapiens [Hayne 2017]
- LPL gene expression occurs in various tissues, real-time quantitative PCR enzyme expression analysis, effects of different dietary lipids on the expression of LPL in different tissues, overview; Planiliza haematocheilus [Wang 2018]
- LPL is expressed in a wide variety of cell types, particularly in adipocytes and myocytes; Mus musculus, Bos taurus [Yau 2009]
- LpL mRNA is not detected in peritoneal macrophages or plasma white cells of transgenic mice; Homo sapiens [Takahashi 2008]
- adipose tissue LPL activity is markedly higher than placental LPL activity. In pregnant women, adipose tissue LPL activity, which hydrolyzes triglycerides to free fatty acids for uptake into maternal fat, is not correlated with body weight or newborn adiposity; Homo sapiens [Heerwagen 2018]
- almost no expression in brain, heart, intestine, and testis; Danio rerio [Feng 2014]
- enzyme LPL is produced and secreted from parenchymal cells like adipocytes and myocytes for transport to the luminal side of the endothelium via interaction with the glycosylphosphatidylinositol-anchored high density lipoprotein binding protein 1 (GPIHBP1); Homo sapiens [Reimund 2017]
- no mRNA transcripts are found in intestine, liver, brain, heart, kidney, muscle, and spleen; Dicentrarchus labrax [Jose Ibanez 2008]
- 2102Ep cell; Homo sapiens [Nielsen 2010]
- 3T3-F442A cell; Mus musculus [Unal 2008]
- 3T3-L1 cell (preadipocyte cell line); Mus musculus [Yau 2009]
- 3T3-L1 cell (scopoletin significantly increases lipoprotein lipase activity in 3T3-L1 adipocytes); Mus musculus [Yang 2007]
- adipocyte; Rattus norvegicus, Homo sapiens, Mus musculus, Bos taurus [Al-Jafari 1986, Keiper 2001, Unal 2008, Goldberg 2009, Yau 2009, Bartelt 2013, Reimund 2017]
- adipose tissue; Mus musculus, Rattus norvegicus, Gallus gallus, Cavia porcellus, Sus scrofa, Homo sapiens, Dicentrarchus labrax [Kirchgessner 1987, Vydelingum 1986, Al-Jafari 1986, Gershenwald 1985, Parkin 1982, Wallinder 1982, Clegg 1979, Bensadoun 1974, Sato 1997, Kidani 2002, Ranganathan 2000, Roh 2001, Wu 2007, Jose Ibanez 2008, Boualga 2009, Donahoo 2011, Wang 2013, Mahat 2016, Heerwagen 2018]
- adipose tissue (decrease of enzyme activity in mesenteric and epididymal white adipose tissue upon chronic stress, accompanied by weight reduction of tissue. Decrease of enzyme activity upon acute stress only in retroperitoneal white adipose tissue); Rattus norvegicus [Ricart-Jane 2005]
- adipose tissue (fasting for 2 weeks provokes a clear decrease in activity. Insulin administration induces an increase in activity 3 h after the injection); Sparus aurata [Albalat 2007]
- adipose tissue (highest mRNA levels); Oncorhynchus mykiss [Lindberg 2002]
- adipose tissue (increase in enzyme activity in presponse to feeding, during 4 h, then decrease to basal levels at 6 h. Fasting produces down-regulation of enzyme activity, concomitant with low levels of plasma insulin. Stimulation of enzyme activity by injection of insulin, especially stimulation of the proportion of enzyme in active conformation at the extracellular level); Oncorhynchus mykiss [Albalat 2006]
- adipose tissue (range of enzyme activity differs up to 4fold among mink, mice, chinese hamster, rat and guinea pig); Cricetulus griseus, Cavia porcellus, Mus musculus, Rattus norvegicus, Mustela lutreola [Ruge 2006]
- adipose tissue (significantly reduced LPL activity in parametrial adipose tissue from mice fed with conjugated linoleic acid); Mus musculus [Xu 2003]
- adipose tissue (white adipose tissue); Rattus norvegicus [Soteriou 1993]
- adrenal gland (limb muscle, increase of enzyme activity and mRNA level upon chronic stress); Rattus norvegicus [Ricart-Jane 2005]
- aorta (aortic endothelial cells); Homo sapiens [Kota 2005]
- aorta (highest expression is found in aorta); Homo sapiens [Takahashi 2008]
- blood (decreased to 78% and 73% of baseline values 2 h and 4 h after glucose administration, respectively); Homo sapiens [Jindrichova 2007]
- blood (postheparin lipoprotein lipase increases by about 200%); Rattus norvegicus [Wu 2007]

References:
[Augustin 1978] Augustin, J.; Freeze, H.; Tejada, P.; Brown, W.V. A comparison of molecular properties of hepatic triglyceride lipase and lipoprotein lipase from human post-heparin plasma (1978), J. Biol. Chem., 253, 2912-2920.
[Davis 1992] Davis, R.C.; Wong, H.; Nikazy, J.; Wang, K.; Han, Q.; Schotz, M.C. Chimeras of hepatic lipase and lipoprotein lipase. Domain localization of enzyme-specific properties (1992), J. Biol. Chem., 267, 21499-21504.
[Kirchgessner 1987] Kirchgessner, T.G.; Svenson, K.L.; Lusis, A.J.; Schotz, M.C. The sequence of cDNA encoding lipoprotein lipase. A member of a lipase gene family (1987), J. Biol. Chem., 262, 8463-8466.
[Hayashi 1986] Hayashi, R.; Tajima, S.; Yamamoto, A. Purification and characterization of lipoprotein lipase from human postheparin plasma and its comparison with purified bovine milk lipoprotein lipase (1986), J. Biochem., 100, 319-331.
[Vydelingum 1986] Vydelingum, N.A.; AlQuadan, F.; Kissebah, A.H.; Etienne, J. Characterization of rat adipose tissue lipoprotein lipase using a monospecific antibody (1986), Biochim. Biophys. Acta, 876, 399-412.
[Al-Jafari 1986] Al-Jafari, A.A.; Chyer, A. The lipoprotein lipase of white adipose tissue. Studies on the intracellular distribution of the adipocyte-associated enzyme (1986), Biochem. J., 236, 749-756.
[Gershenwald 1985] Gershenwald, J.E.; Bensadoun, A.; Saluja, A. Monoclonal antibodies to avian lipoprotein lipase. Purification of the enzyme by immunoaffinity chromatography (1985), Biochim. Biophys. Acta, 836, 286-295.
[Parkin 1982] Parkin, S.M.; Speake, B.K.; Robinson, D.S. Purification and characterization of rat adipose tissue lipoprotein lipase (1982), Biochem. J., 207, 485-495.
[Skinner 1982] Skinner, E.R.; Youssef, A.M. The characterization of lipoprotein lipase isolated from the post-heparin plasma of the rainbow trout, Salmo gairdneri Richardson (1982), Biochem. J., 203, 727-734.
[Wallinder 1982] Wallinder, L.; Bengtsson, G.; Olivecrona, T. Purification and properties of lipoprotein lipase in guinea pig milk (1982), Biochim. Biophys. Acta, 711, 107-113.
[Becht 1980] Becht, I.; Schrecker, O.; Klose, G.; Greten, H. Purification of human plasma lipoprotein lipase (1980), Biochim. Biophys. Acta, 620, 583-591.
[Aisaka 1980] Aisaka, K.; Terada, O. Purification and properties of lipoprotein lipase from Rhizopus japonicus (1980), Agric. Biol. Chem., 44, 799-805.
[Clegg 1979] Clegg, R.A. Lipoprotein lipase in lactating rat mammary tissue: purification, characterization and surface location on isolated mammary cells [proceedings (1979), Biochem. Soc. Trans., 7, 1053-1054.
[Chung 1977] Chung, J.; Scanu, A.M. Isolation, molecular properties, and kinetic characterization of lipoprotein lipase from rat heart (1977), J. Biol. Chem., 252, 4202-4209.
[Fielding 1974] Fielding, C.J.; Higgins, J.M. Lipoprotein lipase: comparative properties of the membrane-supported and solubilized enzyme species (1974), Biochemistry, 13, 4324-4330.
[Bensadoun 1974] Bensadoun, A.; Ehnholm, C.; Steinberg, D.; Brown, W.V. Purification and characterization of lipoprotein lipase from pig adipose tissue (1974), J. Biol. Chem., 249, 2220-2227.
[Kheirolomoom 1993] Kheirolomoom, A.; Yoshida, K.; Katoh, S.; Sada, E. Effects of reconstitution of membrane-bound lipoprotein lipase and dispersity of substrate on its reaction characteristics (1993), J. Ferment. Bioeng., 75, 178-181.
[Sato 1998] Sato, K.; Suzuki, K.; Akiba, Y. Species differences in substrate specificity of lipoprotein lipase purified from chicken and rats (1998), Comp. Biochem. Physiol. A, 119, 569-573.
[Soteriou 1993] Soteriou, A.; Cryer, A. Purification and characterization of lipoprotein lipase from the white adipose, skeletal muscle, cardiac muscle, mammary gland and lung tissues of the rat (1993), Int. J. Biochem., 25, 1483-1490.
[Sato 1997] Sato, K.; Akiba, Y.; Horiguchi, M. Species differences between chickens and rats in chemical properties of adipopse tissue lipoprotein lipase (1997), Comp. Biochem. Physiol. A, 118, 855-858.
[Kidani 2002] Kidani, T.; Sakayama, K.; Masuno, H.; Takubo, N.; Matsuda, Y.; Okuda, H.; Yamamoto, H. Active-dimeric form of lipoprotein lipase increases in the adipose tissue of patients with rheumatoid arthritis treated with prednisolone (2002), Biochim. Biophys. Acta, 1584, 31-36.
[Lindberg 2002] Lindberg, A.; Olivecrona, G. Lipoprotein lipase from rainbow trout differs in several respects from the enzyme in mammals (2002), Gene, 292, 213-223.
[Ranganathan 2000] Ranganathan, G.; Li, C.; Kern, P.A. The translational regulation of lipoprotein lipase in diabetic rats involves the 3'-untranslated region of the lipoprotein lipase mRNA (2000), J. Biol. Chem., 275, 40986-40991.
[Roh 2001] Roh, C.; Roduit, R.; Thorens, B.; Fried, S.; Kandror, K.V. Lipoprotein lipase and leptin are accumulated in different secretory compartments in rat adipocytes (2001), J. Biol. Chem., 276, 35990-35994.
[McIlhargey 2003] McIlhargey, T.L.; Yang, Y.; Wong, H.; Hill, J.S. Identification of a lipoprotein lipase cofactor-binding site by chemical cross-linking and transfer of apolipoprotein C-II-responsive lipolysis from lipoprotein lipase to hepatic lipase (2003), J. Biol. Chem., 278, 23027-23035.
[Keiper 2001] Keiper, T.; Schneider, J.G.; Dugi, K.A. Novel site in lipoprotein lipase (LPL415-438) essential for substrate interaction and dimer stability (2001), J. Lipid Res., 42, 1180-1186.
[Xu 2003] Xu, X.; Storkson, J.; Kim, S.; Sugimoto, K.; Park, Y.; Pariza, M.W. Short-term intake of conjugated linoleic acid inhibits lipoprotein lipase and glucose metabolism but does not enhance lipolysis in mouse adipose tissue (2003), J. Nutr., 133, 663-667.
[Ruge 2006] Ruge, T.; Sukonina, V.; Myrnas, T.; Lundgren, M.; Eriksson, J.W.; Olivecrona, G. Lipoprotein lipase activity/mass ratio is higher in omental than in subcutaneous adipose tissue (2006), Eur. J. Clin. Invest., 36, 16-21.
[Albalat 2006] Albalat, A.; Sanchez-Gurmaches, J.; Gutierrez, J.; Navarro, I. Regulation of lipoprotein lipase activity in rainbow trout (Oncorhynchus mykiss) tissues (2006), Gen. Comp. Endocrinol., 146, 226-235.
[Ricart-Jane 2005] Ricart-Jane, D.; Cejudo-Martin, P.; Peinado-Onsurbe, J.; Lopez-Tejero, M.D.; Llobera, M. Changes in lipoprotein lipase modulate tissue energy supply during stress (2005), J. Appl. Physiol., 99, 1343-1351.
[Kota 2005] Kota, R.S.; Ramana, C.V.; Tenorio, F.A.; Enelow, R.I.; Rutledge, J.C. Differential effects of lipoprotein lipase on tumor necrosis factor-alpha and interferon-gamma-mediated gene expression in human endothelial cells (2005), J. Biol. Chem., 280, 31076-31084.
[Wu 2007] Wu, G.; Zhang, L.; Gupta, J.; Olivecrona, G.; Olivecrona, T. A transcription-dependent mechanism, akin to that in adipose tissue, modulates lipoprotein lipase activity in rat heart (2007), Am. J. Physiol. Endocrinol. Metab., 293, E908-E915.
[Albalat 2007] Albalat, A.; Saera-Vila, A.; Capilla, E.; Gutierrez, J.; Perez-Sanchez, J.; Navarro, I. Insulin regulation of lipoprotein lipase (LPL) activity and expression in gilthead sea bream (Sparus aurata) (2007), Comp. Biochem. Physiol. B, 148B, 151-159.
[Yang 2007] Yang, J.Y.; Koo, J.H.; Yoon, H.Y.; Lee, J.H.; Park, B.H.; Kim, J.S.; Chi, M.S.; Park, J.W. Effect of scopoletin on lipoprotein lipase activity in 3T3-L1 adipocytes (2007), Int. J. Mol. Med., 20, 527-531.
[Jindrichova 2007] Jindrichova, E.; Kratochvilova, S.; Kovar, J. Glucose administration downregulates lipoprotein lipase activity in vivo: a study using repeated intravenous fat tolerance test (2007), Physiol. Res., 56, 175-181.
[Kewalramani 2008] Kewalramani, G.; Puthanveetil, P.; Kim, M.S.; Wang, F.; Lee, V.; Hau, N.; Beheshti, E.; Ng, N.; Abrahani, A.; Rodrigues, B. Acute dexamethasone-induced increase in cardiac lipoprotein lipase requires activation of both Akt and stress kinases (2008), Am. J. Physiol. Endocrinol. Metab., 295, E137-E147.
[Takahashi 2008] Takahashi, M.; Hiyama, Y.; Yokoyama, M.; Yu, S.; Hu, Y.; Melford, K.; Bensadoun, A.; Goldberg, I.J. In vivo arterial lipoprotein lipase expression augments inflammatory responses and impairs vascular dilatation (2008), Arterioscler. Thromb. Vasc. Biol., 28, 455-462.
[Unal 2008] Unal, R.; Pokrovskaya, I.; Tripathi, P.; Monia, B.P.; Kern, P.A.; Ranganathan, G. Translational regulation of lipoprotein lipase in adipocytes: depletion of cellular protein kinase Calpha activates binding of the C subunit of protein kinase A to the 3-untranslated region of the lipoprotein lipase mRNA (2008), Biochem. J., 413, 315-322.
[Jose Ibanez 2008] Jose Ibanez, A.; Peinado-Onsurbe, J.; Sanchez, E.; Cerda-Reverter, J.M.; Prat, F. Lipoprotein lipase (LPL) is highly expressed and active in the ovary of European sea bass (Dicentrarchus labrax L.), during gonadal development (2008), Comp. Biochem. Physiol. A, 150, 347-354.
[Boualga 2009] Boualga, A.; Prost, J.; Taleb-Senouci, D.; Krouf, D.; Kharoubi, O.; Lamri-Senhadji, M.; Belleville, J.; Bouchenak, M. Purified chickpea or lentil proteins impair VLDL metabolism and lipoprotein lipase activity in epididymal fat, but not in muscle, compared to casein, in growing rats (2009), Eur. J. Nutr., 48, 162-169.
[Goldberg 2009] Goldberg, I.G.; Eckel, R.H.; Abumrad, N.A. Regulation of fatty acid uptake into tissues: lipoprotein lipase- and CD36-mediated pathways (2009), J. Lipid Res., 50, S86-S90.
[Harris 2008] Harris, S.M.; Harvey, E.J.; Hughes, T.R.; Ramji, D.P. The interferon- -mediated inhibition of lipoprotein lipase gene transcription in macrophages involves casein kinase 2- and phosphoinositide-3-kinase-mediated regulation of transcription factors Sp1 and Sp3 (2008), Cell. Signal., 20, 2296-2301.
[Yau 2009] Yau, M.H.; Wang, Y.; Lam, K.S.; Zhang, J.; Wu, D.; Xu, A. A highly conserved motif within the NH2-terminal coiled-coil domain of angiopoietin-like protein 4 confers its inhibitory effects on lipoprotein lipase by disrupting the enzyme dimerization (2009), J. Biol. Chem., 284, 11942-11952.
[Liu 2008] Liu, L.; Heneghan, J.F.; Michael, G.J.; Stanish, L.F.; Egertova, M.; Rittenhouse, A.R. L- and N-current but not M-current inhibition by M1 muscarinic receptors requires DAG lipase activity (2008), J. Cell. Physiol., 216, 91-100.
[Holmes 2011] Holmes, R.S.; Vandeberg, J.L.; Cox, L.A. Comparative studies of vertebrate lipoprotein lipase: a key enzyme of very low density lipoprotein metabolism (2011), Comp. Biochem. Physiol. D, 6, 224-234.
[Nielsen 2010] Nielsen, J.; Lindegaard, M.; Friis-Hansen, L.; Almstrup, K.; Leffers, H.; Nielsen, L.; Rajpert-De Meyts, E. Lipoprotein lipase and endothelial lipase in human testis and in germ cell neoplasms (2010), Int. J. Androl., 33, e207-e215.
[Wassef 2011] Wassef, L.; Quadro, L. Uptake of dietary retinoids at the maternal-fetal barrier: in vivo evidence for the role of lipoprotein lipase and alternative pathways (2011), J. Biol. Chem., 286, 32198-32207.
[Nishitsuji 2011] Nishitsuji, K.; Hosono, T.; Uchimura, K.; Michikawa, M. Lipoprotein lipase is a novel amyloid beta (Abeta)-binding protein that promotes glycosaminoglycan-dependent cellular uptake of Abeta in astrocytes (2011), J. Biol. Chem., 286, 6393-6401.
[Donahoo 2011] Donahoo, W.T.; Stob, N.R.; Ammon, S.; Levin, N.; Eckel, R.H. Leptin increases skeletal muscle lipoprotein lipase and postprandial lipid metabolism in mice (2011), Metab. Clin. Exp., 60, 438-443.
[Wang 2010] Wang, X.; Sun, W.; Xu, E. The expression and activity of brain lipoprotein lipase is increased after acute cerebral ischemia-reperfusion in rats (2010), Neuropathology, 30, 131-139.
[Wang 2011] Wang, Y.; Tong, J.; Li, S.; Zhang, R.; Chen, L.; Wang, Y.; Zheng, M.; Wang, M.; Liu, G.; Dai, Y.; Zhao, Y.; Li, N. Over-expression of human lipoprotein lipase in mouse mammary glands leads to reduction of milk triglyceride and delayed growth of suckling pups (2011), PLoS ONE, 6, e20895.
[Shimizu 2010] Shimizu, Y.; Hishiki, T.; Sugiyama, K.; Ogawa, K.; Funami, K.; Kato, A.; Ohsaki, Y.; Fujimoto, T.; Takaku, H.; Shimotohno, K. Lipoprotein lipase and hepatic triglyceride lipase reduce the infectivity of hepatitis C virus (HCV) through their catalytic activities on HCV-associated lipoproteins (2010), Virology, 407, 152-159.
[Bartelt 2013] Bartelt, A.; Weigelt, C.; Cherradi, M.L.; Niemeier, A.; Toedter, K.; Heeren, J.; Scheja, L. Effects of adipocyte lipoprotein lipase on de novo lipogenesis and white adipose tissue browning (2013), Biochim. Biophys. Acta, 1831, 934-942.
[Kersten 2014] Kersten, S. Physiological regulation of lipoprotein lipase (2014), Biochim. Biophys. Acta, 1841, 919-933.
[Feng 2014] Feng, D.; Huang, Q.Y.; Liu, K.; Zhang, S.C.; Liu, Z.H. Comparative studies of zebrafish Danio rerio lipoprotein lipase (lpl) and hepatic lipase (lipc) genes belonging to the lipase gene family: evolution and expression pattern (2014), J. Fish Biol., 85, 329-342.
[Wang 2013] Wang, Z.; Li, S.; Sun, L.; Fan, J.; Liu, Z. Comparative analyses of lipoprotein lipase, hepatic lipase, and endothelial lipase, and their binding properties with known inhibitors (2013), PLoS ONE, 8, e72146.
[Wang 2018] Wang, A.; Yang, W.; Liu, F.; Wang, Z.; Cang, P.; Yin, X.; Yu, Y.; Qiao, G.; Ni, J. Cloning and characterization of lipoprotein lipase (LPL) and the effects of dietary lipid levels on the expression of LPL in the redlip mullet (Liza haematocheila) (2018), Aquacult. Nutr., 24, 832-841 .
[Hayne 2017] Hayne, C.K.; Lafferty, M.J.; Eglinger, B.J.; Kane, J.P.; Neher, S.B. Biochemical analysis of the lipoprotein lipase truncation variant, LPLS447X, reveals increased lipoprotein uptake (2017), Biochemistry, 56, 525-533 .
[Bruce 2018] Bruce, K.D.; Gorkhali, S.; Given, K.; Coates, A.M.; Boyle, K.E.; Macklin, W.B.; Eckel, R.H. Lipoprotein lipase is a feature of alternatively-activated microglia and may facilitate lipid uptake in the CNS during demyelination (2018), Front. Mol. Neurosci., 11, 57 .
[Reimund 2017] Reimund, M.; Kovrov, O.; Olivecrona, G.; Lookene, A. Lipoprotein lipase activity and interactions studied in human plasma by isothermal titration calorimetry (2017), J. Lipid Res., 58, 279-288 .
[Mahat 2016] Mahat, B.; Chasse, E.; Mauger, J.F.; Imbeault, P. Effects of acute hypoxia on human adipose tissue lipoprotein lipase activity and lipolysis (2016), J. Transl. Med., 14, 212 .
[Zemankova 2015] Zemankova, K.; Makoveichuk, E.; Vlasakova, Z.; Olivecrona, G.; Kovar, J. Acute alcohol consumption downregulates lipoprotein lipase activity in vivo (2015), Metab. Clin. Exp., 64, 1592-1596 .
[Heerwagen 2018] Heerwagen, M.J.R.; Gumina, D.L.; Hernandez, T.L.; Van Pelt, R.E.; Kramer, A.W.; Janssen, R.C.; Jensen, D.R.; Powell, T.L.; Friedman, J.E.; Winn, V.D.; Barbour, L.A. Placental lipoprotein lipase activity is positively associated with newborn adiposity (2018), Placenta, 64, 53-60 .
[Soendergaard 2017] Soendergaard, E.; Andersen, I.R.; Soerensen, L.P.; Gormsen, L.C.; Nielsen, S. Lipoprotein lipase activity does not predict very low-density lipoprotein-triglyceride fatty acid oxidation during exercise (2017), Scand. J. Med. Sci. Sports, 27, 474-481 .
[Fu 2015] Fu, Z.; Abou-Samra, A.B.; Zhang, R. A lipasin/Angptl8 monoclonal antibody lowers mouse serum triglycerides involving increased postprandial activity of the cardiac lipoprotein lipase (2015), Sci. Rep., 5, 18502 .